MNXR121242: arginyltransferase

Reaction: an L-arginyl-[tRNAArg] + an N-terminal 3-sulfo-L-alanyl-[protein] = an N-terminal L-arginiyl-3-sulfo-L-alanyl-[protein] + a tRNAArg
Not balanced or not checked.
Compounds:
- an L-arginyl-[tRNAArg] (MNXM162827; metacycM:Charged-ARG-tRNAs), C34H48N15O22P3*, charge -1, SMILES [*]OP(=O)([O-])OC[C@H]1O[C@@H](N2C=CC(N)=NC2=O)[C@H](O)[C@@H]1OP(=O)([O-])OC[C@H]1O[C@@H](N2C=CC(N)=NC2=O)[C@H](O)[C@@H]1OP(=O)([O-])OC[C@H]1O[C@@H](N2C=NC3=C(N)N=CN=C32)[C@H](OC(=O)[C@@H]([NH3+])CCCNC(N)=[NH2+])[C@@H]1O
- an N-terminal 3-sulfo-L-alanyl-[protein] (MNXM164546; metacycM:N-terminal-L-cysteine-sulfonate), C3H6NO4S*, charge 0, SMILES [*]C(=O)[C@@H]([NH3+])CS(=O)(=O)[O-]
- an N-terminal L-arginiyl-3-sulfo-L-alanyl-[protein] (MNXM167022; metacycM:L-arginyl-3-sulfo-L-alaninyl-Peptides), C9H19N5O5S*, charge 1, SMILES [*]C(=O)[C@H](CS(=O)(=O)[O-])NC(=O)[C@@H]([NH3+])CCCNC(N)=[NH2+]
- a tRNAArg (MNXM90751; metacycM:ARG-tRNAs), C28H34N11O21P3*, charge -3, SMILES [*]OP(=O)([O-])OC[C@H]1O[C@@H](N2C=CC(N)=NC2=O)[C@H](O)[C@@H]1OP(=O)([O-])OC[C@H]1O[C@@H](N2C=CC(N)=NC2=O)[C@H](O)[C@@H]1OP(=O)([O-])OC[C@H]1O[C@@H](N2C=NC3=C(N)N=CN=C32)[C@H](O)[C@@H]1O
EC numbers: 2.3.2.8 (arginyltransferase)

The same reaction in each source database:
- MetaCyc RXN-17891: an L-arginyl-[tRNAArg] + an N-terminal 3-sulfo-L-alanyl-[protein] => a tRNAArg + an N-terminal L-arginiyl-3-sulfo-L-alanyl-[protein] + H+
- ModelSEED rxn44922: Charged-ARG-tRNAs + N-terminal-L-cysteine-sulfonate = H+ + ARG-tRNAs + L-arginyl-3-sulfo-L-alaninyl-Peptides
